Relations of Homo sapiens CYFIP1 in Comparative Toxicogenomics Database, through Pathway Commons
Pathway Commons computed the links between genes from records about chemicals. Many just mean that two genes share a chemical or a treatment in the cited papers.

CYFIP1 has its expression controlled by FGF2 [PMID 37664457]; NOG [PMID 27188386].
CYFIP1 has its state changed by AQP7 [PMID 11972053, 32406909]; AQP9 [PMID 11972053, 19341753, 32406909]; AS3MT [PMID 28537708, 32406909]; CTSL [PMID 23968587, 32406909]; GSTO1 [PMID 16930657, 32406909]; OGA; PNP [PMID 12928150, 19248796, 32406909]; SLCO1B1 [PMID 16479312, 32406909].
CYFIP1 is affected by 2-methylcholine [PMID 21179406]; 4,4'-sulfonyldiphenol [PMID 34186270]; Arsenic [PMID 25304211]; Bisphenol B [PMID 34186270]; CGP 52608 [PMID 28238834]; N(alpha)-methyl-L-tryptophan [PMID 31054353]; Resveratrol [PMID 23557933]; Vitamin E [PMID 19244175]; aflatoxin B1 [PMID 27153756]; all-trans-retinoic acid [PMID 33167477]; arsenite(3-) [PMID 32406909]; belinostat [PMID 27188386]; benzo[a]pyrene [PMID 27901495]; benzo[e]pyrene [PMID 30157460]; benzoates [PMID 29472718]; bisphenol A [PMID 31601247, 37567409]; caffeine [PMID 35688186]; cobalt dichloride [PMID 19320972]; cyclosporin A [PMID 20106945]; dorsomorphin [PMID 27188386]; doxorubicin [PMID 29803840]; entinostat [PMID 26272509, 27188386]; enzyme inhibitor [PMID 23301498]; fulvestrant [PMID 31601247]; ivermectin [PMID 32959892].
CYFIP1 is affected by methapyrilene [PMID 30157460]; ribonucleotide; sodium dichromate [PMID 17685462]; temozolomide [PMID 31758290]; valproic acid [PMID 24935251, 25979313, 28001369, 29154799]; vorinostat [PMID 27188386].
CYFIP1 is in a complex with G3BP1; RORA.